MNXR156251: CDP-ethanolamine: diacylglycerol ethanolamine phosphotransferase (14:0/16:0)

Reaction: 1,2-Diacyl-sn-glycerol(14:0/16:0) + CDP-ethanolamine = Phosphatidylethanolamine(14:0/16:0) + CMP
Not balanced or not checked.
Compounds:
- 1,2-Diacyl-sn-glycerol(14:0/16:0) (MNXM1091498; biggM:12dgr140160)
- CDP-ethanolamine (MNXM1103456; chebi:57876), C11H19N4O11P2, charge -1, SMILES NC1=NC(=O)N([C@@H]2O[C@H](COP(=O)([O-])OP(=O)([O-])OCC[NH3+])[C@@H](O)[C@H]2O)C=C1
- Phosphatidylethanolamine(14:0/16:0) (MNXM1093835; biggM:pe140160)
- CMP (MNXM1103302; chebi:60377), C9H12N3O8P, charge -2, SMILES NC1=NC(=O)N([C@@H]2O[C@H](COP(=O)([O-])[O-])[C@@H](O)[C@H]2O)C=C1

The same reaction in each source database:
- BiGG ETHAPT_MYRS_PALM_c (CDP-ethanolamine: diacylglycerol ethanolamine phosphotransferase (14:0/16:0)): CMP C9H12N3O8P + H+ + Phosphatidylethanolamine(14:0/16:0) = CDPethanolamine C11H19N4O11P2 + 1,2-Diacyl-sn-glycerol(14:0/16:0)
